Possible Homo sapiens genes, matched automatically to the figure's text: MALL, POLH, POLK, POLI

Caption: Antifungal high-carbon sugar nucleoside biosynthetic pathways. (A) Previously proposed malayamycin (Mal) and nikkomycin (Nik) biosynthetic pathways. The MalD and MalF functions were proposed based on gene knockout studies. (B) Revised nikkomycin (Nik)/polyoxin (Pol) and malayamycin (Mal) biosynthetic pathways. The nikkomycin/polyoxin pathways are based on a recent study, and the malayamycin pathway is the result of this study. The timing and mechanism of dephosphorylation remain unknown. In both panels, shown in parenthesis are enzymes whose functions are proposed without in vitro characterizations.
Paper: Cryptic Phosphorylation-Mediated Divergent Biosynthesis of High-Carbon Sugar Nucleoside Antifungals. Matthew M. Draelos, et al. ACS Chem Biol. ;17(4):898-907. PMC9247520, F2
Pathway figure: Cryptic Phosphorylation-Mediated Divergent Biosynthesis of High-Carbon Sugar Nucleoside Antifungals
